7-hydroxyflavanone
Homo sapiens, Comparative Toxicogenomics Database, MeSH C059353

7-hydroxyflavanone results in decreased activity of protein:
- CYP19A1 (PMID 15319488)

7-hydroxyflavanone binds to protein:
- SHBG (PMID 25349334)

Effects on cell and tissue processes:
- [[Polystyrenes results in increased abundance of Microplastics] which affects metabolic process] which results in increased abundance of 7-hydroxyflavanone, in Liver, Epithelial Cells, Cell Line, Transformed (PMID 38065500)
